Left side:
- 2 x oxidized [2Fe-2S]-[ferredoxin]: GENERIC:10000; reactive part [2Fe-2S](2+) (CHEBI:33737)
- L-glutamate [L-glutamate(1−)]: CHEBI:29985; formula C5H8NO4, charge -1; SMILES [NH3+][C@@H](CCC(=O)[O-])C(=O)[O-]
- H2O [water]: CHEBI:15377; formula H2O, charge 0; SMILES O
Right side:
- 2 x reduced [2Fe-2S]-[ferredoxin]: GENERIC:10001; reactive part [2Fe-2S](1+) (CHEBI:33738)
- 2 x H(+) [hydron]: CHEBI:15378; formula H, charge 1; SMILES [H+]
- 2-oxoglutarate [2-oxoglutarate(2−)]: CHEBI:16810; formula C5H4O5, charge -2; SMILES O=C([O-])CCC(=O)C(=O)[O-]
- NH4(+) [ammonium]: CHEBI:28938; formula H4N, charge 1; SMILES [NH4+]
Reaction SMILES (left to right): S1[Fe+]S[Fe+]1.S1[Fe+]S[Fe+]1.[NH3+][C@@H](CCC(=O)[O-])C(=O)[O-].[H]O[H]>>S1[Fe]S[Fe+]1.S1[Fe]S[Fe+]1.O=C([O-])CCC(=O)C(=O)[O-].[H][N+]([H])([H])[H].[H+].[H+]
Status: approved, chemically balanced.

Literature: PMID:12818206, PMID:11967268

These participants make up RHEA:32191: 2 oxidized [2Fe-2S]-[ferredoxin] + L-glutamate + H2O = 2 reduced [2Fe-2S]-[ferredoxin] + 2-oxoglutarate + NH4(+) + 2 H(+)
Cross-references: MetaCyc RXN-12878; KEGG R10086
Comment: RHEA:32191 part of RHEA:12128.
